znf503 (ZFIN:ZDB-GENE-031113-5)
GO-CAM causal activity model. Organism: Danio rerio.

Annotated activities:
- znf503 acts causally upstream of or within embryonic camera-type eye morphogenesis [mutant phenotype: PMID 19171890]
- znf503 acts causally upstream of or within hindbrain development [genetic interaction: PMID 15042707]
- znf503 has protein binding [physical interaction: PMID 14709556]
Other statements:
- znf503 (located in nucleus) [direct assay: PMID 14709556]